RHEA:40163: D-glyceraldehyde dehydrogenase (NADP(+))

Enzyme classification: EC 1.2.1.89, D-glyceraldehyde dehydrogenase (NADP(+))
Equation: D-glyceraldehyde + NADP(+) + H2O = (R)-glycerate + NADPH + 2 H(+)
Left side:
- D-glyceraldehyde: CHEBI:17378; formula C3H6O3, charge 0; SMILES O=C[C@H](O)CO
- NADP(+) [NADP(3−)]: CHEBI:58349; formula C21H25N7O17P3, charge -3; SMILES NC(=O)c1ccc[n+]([C@@H]2O[C@H](COP(=O)([O-])OP(=O)([O-])OC[C@H]3O[C@@H](n4cnc5c(N)ncnc54)[C@H](OP(=O)([O-])[O-])[C@@H]3O)[C@@H](O)[C@H]2O)c1
- H2O [water]: CHEBI:15377; formula H2O, charge 0; SMILES O
Right side:
- (R)-glycerate [D-glycerate]: CHEBI:16659; formula C3H5O4, charge -1; SMILES O=C([O-])[C@H](O)CO
- NADPH [NADPH(4−)]: CHEBI:57783; formula C21H26N7O17P3, charge -4; SMILES NC(=O)C1=CN([C@@H]2O[C@H](COP(=O)([O-])OP(=O)([O-])OC[C@H]3O[C@@H](n4cnc5c(N)ncnc54)[C@H](OP(=O)([O-])[O-])[C@@H]3O)[C@@H](O)[C@H]2O)C=CC1
- 2 x H(+) [hydron]: CHEBI:15378; formula H, charge 1; SMILES [H+]
Reaction SMILES (left to right): [H]C(=O)[C@H](O)CO.NC(=O)C1=CC=C[N+]([C@@H]2O[C@H](COP(=O)([O-])OP(=O)([O-])OC[C@H]3O[C@@H](N4C=NC5=C4N=CN=C5N)[C@H](OP(=O)([O-])[O-])[C@@H]3O)[C@@H](O)[C@H]2O)=C1.[H]O[H]>>O=C([O-])[C@H](O)CO.NC(=O)C1=CN([C@@H]2O[C@H](COP(=O)([O-])OP(=O)([O-])OC[C@H]3O[C@@H](N4C=NC5=C4N=CN=C5N)[C@H](OP(=O)([O-])[O-])[C@@H]3O)[C@@H](O)[C@H]2O)C=CC1.[H+].[H+]
Status: approved, chemically balanced.
Gene Ontology function: GO:0043796 glyceraldehyde dehydrogenase (NADP+) activity
Cross-references: KEGG R10615; MetaCyc RXN-15115
Specific form of: an aldehyde + NADP(+) + H2O = a carboxylate + NADPH + 2 H(+) (RHEA:11888); D-glyceraldehyde + A + H2O = (R)-glycerate + AH2 + H(+) (RHEA:36047)

Enzymes curated in Swiss-Prot (2 proteins, 2 organisms):
- Picrophilus torridus (strain ATCC 700027 / DSM 9790 / JCM 10055 / NBRC 100828 / KAW 2/3): PTO0332, D-glyceraldehyde dehydrogenase (NADP(+)) (Q6L285; experimental; PMID:16458304)
- Thermoplasma acidophilum (strain ATCC 25905 / DSM 1728 / JCM 9062 / NBRC 15155 / AMRC-C165): Ta0809, D-glyceraldehyde dehydrogenase (NADP(+)) (Q9HK01; experimental; PMID:16458304, PMID:16566751)

Literature: PMID:16458304, PMID:16566751
